type III export apparatus protein (pscB, PA1715)

Organism: Pseudomonas aeruginosa PAO1
Location: Cytoplasmic
General function: protein secretion by the type III secretion system, pathogenesis, regulation of protein secretion